MNXR112533: R09090

Reaction: 2-methylpropanoyl-CoA + 3 malonyl-CoA = 8-Methyl-6-nonenoic acid
Not balanced or not checked.
Compounds:
- 2-methylpropanoyl-CoA (MNXM1104531; chebi:57338), C25H38N7O17P3S, charge -4, SMILES CC(C)C(=O)SCCNC(=O)CCNC(=O)[C@H](O)C(C)(C)COP(=O)([O-])OP(=O)([O-])OC[C@H]1O[C@@H](N2C=NC3=C2N=CN=C3N)[C@H](O)[C@@H]1OP(=O)([O-])[O-]
- malonyl-CoA (MNXM1106093; chebi:57384), C24H33N7O19P3S, charge -5, SMILES CC(C)(COP(=O)([O-])OP(=O)([O-])OC[C@H]1O[C@@H](N2C=NC3=C2N=CN=C3N)[C@H](O)[C@@H]1OP(=O)([O-])[O-])[C@@H](O)C(=O)NCCC(=O)NCCSC(=O)CC(=O)[O-]
- 8-Methyl-6-nonenoic acid (MNXM6140; chebi:81581), C10H18O2, charge 0, SMILES CC(C)/C=C/CCCCC(=O)O

The same reaction in each source database:
- KEGG R09090: 2-Methylpropanoyl-CoA + 3 Malonyl-CoA <=> 8-Methyl-6-nonenoic acid
- ModelSEED rxn15957 (R09090): 3 Malonyl-CoA + Isobutyryl-CoA = 8-Methyl-6-nonenoic acid
